OptFlux repository model iCyh755: Sulfur metabolism
Organism: an organism that the file does not name
3 reactions and 3 genes.
The model file names no subsystems; reactions are grouped by the subsystem or pathway that their identifiers have in BiGG, VMH, KEGG or MetaCyc, so a group may be only a fragment of its pathway.

- H2O + 3-phosphoadenylylsulfate -> H+ + Phosphate + APS in the cytosol. 3'-Phospho-5'-adenylyl sulfate 3'(2')-phosphohydrolase (EC 3.1.3.7), encoded by Cyan8802_3617.
- trdrd + 3-phosphoadenylylsulfate -> 2 H+ + Sulfite + trdox + Adenosine 3-5-bisphosphate in the cytosol. adenosine 3',5'-bisphosphate,sulfite:oxidized-thioredoxin oxidoreductase (EC 1.8.4.8), encoded by Cyan8802_0260.
- HCN + H2S2O3 <-> Sulfite + Thiocyanate in the cytosol. thiosulfate:cyanide sulfurtranserase (EC 2.8.1.1), encoded by Cyan8802_4339.

Genes: Cyan8802_3617, Cyan8802_0260, Cyan8802_4339